Curated chemical-gene interactions, Comparative Toxicogenomics Database
Organism: Homo sapiens

Effects on cell and tissue processes:
- [aristolochic acid I affects cellular metabolic process] which results in decreased abundance of the compound, in Kidney, Cell Line (PMID 33212167)

Compound: enalkiren (MeSH C056622)
